Target: ZNF319
Organism: Homo sapiens
Identifier: Q9P2F9
Protein name: Zinc finger protein 319

Regulation collected from pathway and interaction resources:
1. Signalling regulators without a cited paper, each activates ZNF319: TRIB3 [Wang]

Intercellular roles and location: intracellular